Curated chemical-gene interactions, Comparative Toxicogenomics Database
Organism: Homo sapiens

The compound results in decreased activity of protein:
- AXL (PMID 22751098)

Interactions in context:
- [the compound results in decreased activity of AXL protein] which results in increased susceptibility to Erlotinib Hydrochloride (PMID 22751098)

Compound: amuvatinib (MeSH C521047)
